Equation: 2-formylbenzoate + NAD(+) + H2O = phthalate + NADH + 2 H(+)
Left side:
- 2-formylbenzoate: CHEBI:58203; formula C8H5O3, charge -1; SMILES O=Cc1ccccc1C(=O)[O-]
- NAD(+) [NAD(1−)]: CHEBI:57540; formula C21H26N7O14P2, charge -1; SMILES NC(=O)c1ccc[n+]([C@@H]2O[C@H](COP(=O)([O-])OP(=O)([O-])OC[C@H]3O[C@@H](n4cnc5c(N)ncnc54)[C@H](O)[C@@H]3O)[C@@H](O)[C@H]2O)c1
- H2O [water]: CHEBI:15377; formula H2O, charge 0; SMILES O
Right side:
- phthalate [phthalate(2−)]: CHEBI:17563; formula C8H4O4, charge -2; SMILES O=C([O-])c1ccccc1C(=O)[O-]
- NADH [NADH(2−)]: CHEBI:57945; formula C21H27N7O14P2, charge -2; SMILES NC(=O)C1=CN([C@@H]2O[C@H](COP(=O)([O-])OP(=O)([O-])OC[C@H]3O[C@@H](n4cnc5c(N)ncnc54)[C@H](O)[C@@H]3O)[C@@H](O)[C@H]2O)C=CC1
- 2 x H(+) [hydron]: CHEBI:15378; formula H, charge 1; SMILES [H+]
Reaction SMILES (left to right): O=CC1=CC=CC=C1C(=O)[O-].NC(=O)C1=CC=C[N+]([C@@H]2O[C@H](COP(=O)([O-])OP(=O)([O-])OC[C@H]3O[C@@H](N4C=NC5=C4N=CN=C5N)[C@H](O)[C@@H]3O)[C@@H](O)[C@H]2O)=C1.[H]O[H]>>O=C([O-])C1=CC=CC=C1C(=O)[O-].NC(=O)C1=CN([C@@H]2O[C@H](COP(=O)([O-])OP(=O)([O-])OC[C@H]3O[C@@H](N4C=NC5=C4N=CN=C5N)[C@H](O)[C@@H]3O)[C@@H](O)[C@H]2O)C=CC1.[H+].[H+]
Status: approved, chemically balanced.
Specific form of: an aromatic aldehyde + NAD(+) + H2O = an aromatic carboxylate + NADH + 2 H(+) (RHEA:11804)

Enzymes curated in Swiss-Prot (1 proteins, 1 organisms):
- Nocardioides sp. (strain KP7): phdK (Q79EM7; experimental; PMID:9335300)

Literature: PMID:9335300

Enzyme classification: EC 1.2.1.78, 2-formylbenzoate dehydrogenase
Gene Ontology function: GO:0018474 2-formylbenzoate dehydrogenase (NAD+) activity
Cross-references: MetaCyc RXN-11184; KEGG R05643
Comment: Published in: "Isolation and some properties of NAD-linked 2-carboxybenzaldehyde dehydrogenase in Alcaligenes faecalis AFK 2 grown on phenanthrene." Kiyohara, H., Nagao, K. and Yano, K. J. Gen. Appl. Microbiol. 27,443-455 (1981).
Rhea entry RHEA:27298.
